Reaction: Cellobiose + Quinone <=> G10590 + Hydroquinone
KEGG reaction R06247

## Equation
Cellobiose + Quinone <=> G10590 + Hydroquinone

## Compounds
Quinone (C15602)
Hydroquinone (C15603)

## Enzymes
1.1.3.26 Transferred to (EC 1.1.99.18)

## Comment
Same as: R02365
